EC 1.14.13.39: nitric-oxide synthase (NADPH) (BRENDA) (part 15 of 15)
Reaction: 2 L-arginine + 2 NADPH + 2 H+ + 2 O2 = 2 Nomega-hydroxy-L-arginine + 2 NADP+ + 2 H2O

Names used:
- bacterial nitric oxide synthase; Staphylococcus aureus, Bacillus subtilis [Chartier 2007a]
- bacterial nitric-oxide synthase; Bacillus subtilis, Bacillus anthracis [Wang 2007b, Gusarov 2008]
- bNOS; Staphylococcus aureus, Bacillus subtilis, Bacillus anthracis [Chartier 2007a, Wang 2007b, Gusarov 2008]
- bsNOS; Bacillus subtilis subsp. subtilis [Holden 2014]
- cb-NOS (isoform I, constitutive, from brain); Homo sapiens, Rattus norvegicus, Sus scrofa [Foerstermann 1994]
- cytokine inducible NOS; Homo sapiens [de Visser 2008]
- DNOS; Drosophila melanogaster [Sengupta 2003, Ray 2007a, Ray 2007b]
- e-NOS (endothelial isoform III); Homo sapiens, Bos taurus [Reif 1995, Presta 1997]
- EC-NOS (isoform III, in endothelial cells); Mus musculus, Homo sapiens, Bos taurus [Foerstermann 1994]
- endothelial nitric oxide synthase; Homo sapiens, Rattus norvegicus, Bos taurus, Mus musculus [Marchal 2005, Fish 2006, Chen 2007, Ghosh 2006, Tran 2008, Lenasi 2008, Schmidt 2008, Igarashi 2009, Ibiza 2008, Jin 2009, Dooley 2008, Chen 2017, Guerby 2021]
- endothelial nitric oxide synthase (isoform); Rattus norvegicus [Oktem 2009]
- endothelial nitric-oxide synthase; Homo sapiens, Rattus norvegicus, Bos taurus [Fish 2005, Gao 2007, Ilagan 2008, Tran 2009, Chennoufi 2019]
- endothelial NO synthase; Homo sapiens [Schmidt 2008]
- endothelial NOS; Rattus norvegicus, Oreochromis mossambicus x niloticus, Bos taurus, Mus musculus, Homo sapiens [Tirapelli 2008, Wang 2007a, Ilagan 2008, Carrier 2007, de Visser 2008, Guerby 2021]
- endothelial NOS (isoform); Homo sapiens [Mikula 2009]
- eNOS; Homo sapiens, Rattus norvegicus, Oreochromis mossambicus x niloticus, Bos taurus, Mus musculus [Marchal 2005, Fish 2006, Fish 2005, Ghosh 2006, Tirapelli 2008, Wang 2007a, Gao 2007, Ilagan 2008, Carrier 2007, Mikula 2009, Tran 2008, Lenasi 2008, Schmidt 2008, de Visser 2008, Tran 2009, Igarashi 2009, Ibiza 2008, Jin 2009, Dooley 2008, Chen 2017, Chennoufi 2019, Guerby 2021]
- eNOS (isoform); Rattus norvegicus [Oktem 2009]
- i-NOS (isoform); Rattus norvegicus [Minardi 2008]
- i-NOS (isoform II, inducible); Mus musculus, Homo sapiens, Rattus norvegicus [Foerstermann 1994, Reif 1995, Abu-Soud 1995]
- inducible nitric oxide synthase; Homo sapiens, Rattus norvegicus, Mus musculus, Bos taurus [Marchal 2005, Wilson 2005, Ghosh 2006, Wei 2005, Tirapelli 2008, Widdison 2007, Lee 2008, Lu 2008, Sabat 2009, Nishida 2008, Yan 2020]
- inducible nitric oxide synthase (isoform); Rattus norvegicus [Oktem 2009]
- inducible nitric-oxide synthase; Mus musculus [Krieglstein 2007, Marechal 2007, Carrier 2007, Wang 2009]
- inducible NO synthase; Rattus norvegicus, Homo sapiens [Tirapelli 2008, Kim 2008, Aquilano 2008, Rosa 2008]
- inducible NOS; Mus musculus, Oreochromis mossambicus x niloticus [Li 2007, Wang 2007a, Carrier 2007]
- inducible NOS (isoform); Homo sapiens, Rattus norvegicus [Mikula 2009, Minardi 2008]
- iNOS; Nicotiana tabacum, Homo sapiens, Rattus norvegicus, Mus musculus, Oreochromis mossambicus x niloticus, Bos taurus [Chandok 2003, Marchal 2005, Wilson 2005, Ghosh 2006, Wei 2005, Krieglstein 2007, Tirapelli 2008, Li 2007, Wang 2007a, Marechal 2007, Carrier 2007, Widdison 2007, Kim 2008, Mikula 2009, Lee 2008, Lu 2008, de Visser 2008, Sabat 2009, Wang 2009, Nishida 2008, Aquilano 2008, Yan 2020]
- iNOS (isoform); Rattus norvegicus, Homo sapiens [Oktem 2009, Rosa 2008]
- mitochondrial NO synthase; Homo sapiens [Aquilano 2008]
- mitochondrial-specific nitric oxide synthase; Rattus norvegicus [Ghafourifar 2008]
- mtNOS; Mus musculus, Rattus norvegicus, Homo sapiens [Lacza 2003, Calderon-Cortes 2006, Ghafourifar 2008, Aquilano 2008]
- n-NOS (isoform); Rattus norvegicus [Minardi 2008]
- n-NOS (isoform I, neuronal enzyme); Homo sapiens, Rattus norvegicus, Sus scrofa [Foerstermann 1994, Reif 1995]
- NADPH diaphorase; Rattus norvegicus [Coburn 2015, Di Natale 2022, Freire 2020, Seckler 2020]
- NADPH-d; Rattus norvegicus [Hristov 2019, Yan 2021, Freire 2020, Seckler 2020]
- NADPH-diaphorase; Rattus norvegicus [Hristov 2019]
- NADPHd; Rattus norvegicus [Di Natale 2022]
- neuronal nitric oxide synthase; Homo sapiens, Rattus norvegicus, Cricetulus griseus, Mus musculus [Marchal 2005, Xia 2006, Lemaire 2006, Chen 2007, Ghosh 2006, Ishii 2006, Tiso 2007, Langnaese 2007, Lu 2008, Igarashi 2009, Cantoni 2008, Serfozo 2008, Novaretti 2010, Vaughan 2010, Di Natale 2022]
- neuronal nitric-oxide synthase; Rattus norvegicus, Bos taurus [Gao 2007, Ilagan 2008, Li 2008]
- neuronal NO synthase; Homo sapiens, Rattus norvegicus [Enkhbaatar 2003, Kim 2008, Aquilano 2008, Rosa 2008]
- neuronal NOS; Oreochromis mossambicus x niloticus, Rattus norvegicus, Bos taurus, Homo sapiens [Wang 2007a, Wei 2008, Ilagan 2008, Heesch 2009, de Visser 2008]
- neuronal NOS (isoform); Homo sapiens, Rattus norvegicus [Mikula 2009, Minardi 2008]
- nicotinamide adenine dinucleotide phosphate-diaphorase; Rattus norvegicus [Hristov 2019, Yan 2021]
- nitric oxid synthase; Triatoma infestans [Settembrini 2007]
- nitric oxide synthase; Rattus norvegicus, Leishmania amazonensis, Bacillus anthracis, Homo sapiens, Mus musculus, Lithobates pipiens, Ganoderma applanatum, Drosophila melanogaster, Holothuria arguinensis [Calderon-Cortes 2006, Genestra 2006, Midha 2005, Jackson 2005, Soto 2006, Zemojtel 2006, Acharya 2005, Saini 2006, Wei 2005, Ray 2007a, Li 2007, Brindicci 2009, Di Natale 2022, Marquet 2020]
- nitric oxide synthase-like protein; Bacillus anthracis [Midha 2005]
- nitric-oxide synthase; Drosophila melanogaster, Mammalia, Homo sapiens [Ray 2007b, Wu 2009, Chennoufi 2019]
- nNOS; Rattus norvegicus, Homo sapiens, Cricetulus griseus, Oreochromis mossambicus x niloticus, Bos taurus [Panda 2003, Enkhbaatar 2003, Marchal 2005, Xia 2006, Lemaire 2006, Ghosh 2006, Ishii 2006, Tiso 2007, Wang 2007a, Gao 2007, Ilagan 2008, Kim 2008, Mikula 2009, Heesch 2009, Lu 2008, de Visser 2008, Li 2008, Igarashi 2009, Cantoni 2008, Aquilano 2008, Serfozo 2008, Novaretti 2010, Vaughan 2010, Yokom 2014, Di Natale 2022]
- nNOS; further papers [Seckler 2020]
- nNOS (isoform); Homo sapiens [Rosa 2008]
- nNOSalpha; Mus musculus, Rattus norvegicus [Langnaese 2007]
- NO synthase; Rattus norvegicus [Saini 2006, Novaretti 2010, Sobolewska-Stawiarz 2014, Yan 2021]
- NO synthase type I (nNOS); Homo sapiens [Brindicci 2009]
- NO synthase type II (iNOS); Homo sapiens [Brindicci 2009]
- NO synthase type III (eNOS); Homo sapiens [Brindicci 2009]
- NO-synthase; Homo sapiens, Mus musculus [Rouaud 2014]
- NOS; Leishmania amazonensis, Bacillus anthracis, Homo sapiens, Rattus norvegicus, Mus musculus, Lithobates pipiens, Ganoderma applanatum, Triatoma infestans, Oreochromis mossambicus x niloticus, Staphylococcus aureus, Bacillus subtilis, Helix pomatia, Lymnaea stagnalis, Portunus trituberculatus, Holothuria arguinensis [Genestra 2006, Midha 2005, Jackson 2005, Soto 2006, Zemojtel 2006, Acharya 2005, Saini 2006, Settembrini 2007, Li 2007, Wang 2007a, Chartier 2007b, Wei 2008, Nacsa 2015, Li 2016, Sobolewska-Stawiarz 2014, Rouaud 2014, Chennoufi 2019, Yan 2021, Marquet 2020]
- NOS I; Rattus norvegicus [Panda 2003]
- NOS-2; Homo sapiens [Nishida 2008]
- NOS1; Homo sapiens, Stramonita haemastoma [Chen 2007, Cioni 2012]
- NOS1 (isoform1); Mammalia [Wu 2009]
- NOS1 (isozyme); Rattus norvegicus [Sullivan 2008]
- NOS2; Mus musculus, Homo sapiens [Huang 2008, Moreno 2008, Li 2012b]
- NOS2 (isoform2); Mammalia [Wu 2009]
- NOS3; Homo sapiens [Fish 2006, Chen 2007, Fish 2005, Guerby 2021]
- NOS3 (isoform3); Mammalia [Wu 2009]
- NOS3 (isozyme); Rattus norvegicus [Sullivan 2008]

References:
[Foerstermann 1994] Foerstermann, U.; Closs, E.I.; Pollock, J.S.; Nakane, M.; Schwarz, P.; Gath, I.; Kleinert, H. Nitric oxide synthase isoenzymes. Characterization, purification, molecular cloning, and functions (1994), Hypertension, 23, 1121-1131.
[Reif 1995] Reif, D.W.; McCreedy, S.A. N-Nitro-L-arginine and N-monomethyl-L-arginine exhibit a different pattern of inactivation toward the three nitric oxide synthases (1995), Arch. Biochem. Biophys., 320, 170-176.
[Abu-Soud 1995] Abu-Soud, H.M.; Loftus, M.; Stuehr, D.J. Subunit dissociation and unfolding of macrophage NO synthase: relationship between enzyme structure, prosthetic group binding, and catalytic function (1995), Biochemistry, 34, 11167-11175.
[Presta 1997] Presta, A.; Liu, J.; Sessa, W.C.; Stuehr, D.J. Substrate binding and calmodulin binding to endothelial nitric oxide synthase coregulate its enzymic activity (1997), Nitric Oxide, 1, 74-87.
[Sengupta 2003] Sengupta, R.; Sahoo, R.; Mukherjee, S.; Regulski, M.; Tully, T.; Stuehr, D.J.; Ghosh, S. Characterization of Drosophila nitric oxide synthase: a biochemical study (2003), Biochem. Biophys. Res. Commun., 306, 590-597.
[Chandok 2003] Chandok, M.R.; Ytterberg, A.J.; van Wijk, K.J.; Klessig, D.F. The pathogen-inducible nitric oxide synthase (iNOS) in plants is a variant of the P protein of the glycine decarboxylase complex (2003), Cell, 113, 469-482.
[Lacza 2003] Lacza, Z.; Snipes, J.A.; Zhang, J.; Horvath, E.M.; Figueroa, J.P.; Szabo, C.; Busija, D.W. Mitochondrial nitric oxide synthase is not eNOS, nNOS or iNOS (2003), Free Radic. Biol. Med., 35, 1217-1228.
[Panda 2003] Panda, K.; Adak, S.; Aulak, K.S.; Santolini, J.; McDonald, J.F.; Stuehr, D.J. Distinct influence of N-terminal elements on neuronal nitric-oxide synthase structure and catalysis (2003), J. Biol. Chem., 278, 37122-37131.
[Enkhbaatar 2003] Enkhbaatar, P.; Murakami, K.; Shimoda, K.; Mizutani, A.; McGuire, R.; Schmalstieg, F.; Cox, R.; Hawkins, H.; Jodoin, J.; Lee, S.; Traber, L.; Herndon, D.; Traber, D. Inhibition of neuronal nitric oxide synthase by 7-nitroindazole attenuates acute lung injury in an ovine model (2003), Am. J. Physiol., 285, R366-372.
[Calderon-Cortes 2006] Calderon-Cortes, E.; Clemente-Guerrero, M.; Sierra-Campos, E.; Cortes-Rojo, C.; Gaona-Zamudio, F.J.; Villalobos-Molina, R.; Saavedra-Molina, A. Functional characterization of brain mitochondrial nitric oxide synthase during hypertension and aging (2006), Amino Acids, 30, 73-80.
[Genestra 2006] Genestra, M.; Guedes-Silva, D.; Souza, W.J.; Cysne-Finkelstein, L.; Soares-Bezerra, R.J.; Monteiro, F.P.; Leon, L.L. Nitric oxide synthase (NOS) characterization in Leishmania amazonensis axenic amastigotes (2006), Arch. Med. Res., 37, 328-333.
[Midha 2005] Midha, S.; Mishra, R.; Aziz, M.A.; Sharma, M.; Mishra, A.; Khandelwal, P.; Bhatnagar, R. Cloning, expression, and characterization of recombinant nitric oxide synthase-like protein from Bacillus anthracis (2005), Biochem. Biophys. Res. Commun., 336, 346-356.
[Marchal 2005] Marchal, S.; Gorren, A.C.; Andersson, K.K.; Lange, R. Hunting oxygen complexes of nitric oxide synthase at low temperature and high pressure (2005), Biochem. Biophys. Res. Commun., 338, 529-535.
[Wilson 2005] Wilson, D.J.; Rafferty, S.P.; Konermann, L. Kinetic unfolding mechanism of the inducible nitric oxide synthase oxygenase domain determined by time-resolved electrospray mass spectrometry (2005), Biochemistry, 44, 2276-2283.
[Xia 2006] Xia, Y.; Berlowitz, C.O.; Zweier, J.L. PIN inhibits nitric oxide and superoxide production from purified neuronal nitric oxide synthase (2006), Biochim. Biophys. Acta, 1760, 1445-1449.
[Jackson 2005] Jackson, S.A.; Sahni, S.; Lee, L.; Luo, Y.; Nieduzak, T.R.; Liang, G.; Chiang, Y.; Collar, N.; Fink, D.; He, W.; Laoui, A.; Merrill, J.; Boffey, R.; Crackett, P.; Rees, B.; Wong, M.; Guilloteau, J.P.; Mathieu, M.; Rebello, S.S. Design, synthesis and characterization of a novel class of coumarin-based inhibitors of inducible nitric oxide synthase (2005), Bioorg. Med. Chem., 13, 2723-2739.
[Soto 2006] Soto, I.; Lopez-Roca, T.; Blagburn, J.M.; Blanco, R.E. Changes in nNOS and NADPH diaphorase in frog retina and tectum after axotomy and FGF-2 application (2006), Brain Res., 1103, 65-75.
[Fish 2006] Fish, J.E.; Marsden, P.A. Endothelial nitric oxide synthase: insight into cell-specific gene regulation in the vascular endothelium (2006), Cell. Mol. Life Sci., 63, 144-162.
[Zemojtel 2006] Zemojtel, T.; Kolanczyk, M.; Kossler, N.; Stricker, S.; Lurz, R.; Mikula, I.; Duchniewicz, M.; Schuelke, M.; Ghafourifar, P.; Martasek, P.; Vingron, M.; Mundlos, S. Mammalian mitochondrial nitric oxide synthase: characterization of a novel candidate (2006), FEBS Lett., 580(2), 455-462.
[Lemaire 2006] Lemaire, J.F.; McPherson, P.S. Binding of Vac14 to neuronal nitric oxide synthase: characterisation of a new internal PDZ-recognition motif (2006), FEBS Lett., 580, 6948-6954.
[Chen 2007] Chen, K.; Popel, A.S. Vascular and perivascular nitric oxide release and transport: Biochemical pathways of neuronal nitric oxide synthase (NOS1) and endothelial nitric oxide synthase (NOS3) (2007), Free Radic. Biol. Med., 42, 811-822.
[Acharya 2005] Acharya, K.; Yonzone, P.; Rai, M.; Rupa, A. Antioxidant and nitric oxide synthase activation properties of Ganoderma applanatum (2005), Indian J. Exp. Biol., 43, 926-929.
[Fish 2005] Fish, J.E.; Matouk, C.C.; Rachlis, A.; Lin, S.; Tai, S.C.; DAbreo, C.; Marsden, P.A. The expression of endothelial nitric-oxide synthase is controlled by a cell-specific histone code (2005), J. Biol. Chem., 280, 24824-24838.
[Ghosh 2006] Ghosh, D.K.; Holliday, M.A.; Thomas, C.; Weinberg, J.B.; Smith, S.M.; Salerno, J.C. Nitric-oxide synthase output state. Design and properties of nitric-oxide synthase oxygenase/FMN domain constructs (2006), J. Biol. Chem., 281, 14173-14183.
[Saini 2006] Saini, R.; Patel, S.; Saluja, R.; Sahasrabuddhe, A.A.; Singh, M.P.; Habib, S.; Bajpai, V.K.; Dikshit, M. Nitric oxide synthase localization in the rat neutrophils: immunocytochemical, molecular, and biochemical studies (2006), J. Leukoc. Biol., 79, 519-528.
[Ishii 2006] Ishii, H.; Shibuya, K.; Ohta, Y.; Mukai, H.; Uchino, S.; Takata, N.; Rose, J.A.; Kawato, S. Enhancement of nitric oxide production by association of nitric oxide synthase with N-methyl-D-aspartate receptors via postsynaptic density 95 in genetically engineered Chinese hamster ovary cells: real-time fluorescence imaging using nitric oxide sensiti (2006), J. Neurochem., 96, 1531-1539.
[Wei 2005] Wei, C.L.; Hon, W.M.; Lee, K.H.; Khoo, H.E. Temporal expression of hepatic inducible nitric oxide synthase in liver cirrhosis (2005), World J. Gastroenterol., 11, 362-367.
[Krieglstein 2007] Krieglstein, C.F.; Anthoni, C.; Cerwinka, W.H.; Stokes, K.Y.; Russell, J.; Grisham, M.B.; Granger, D.N. Role of blood- and tissue-associated inducible nitric-oxide synthase in colonic inflammation (2007), Am. J. Pathol., 170, 490-496.
[Chartier 2007a] Chartier, F.J.; Couture, M. Interactions between substrates and the haem-bound nitric oxide of ferric and ferrous bacterial nitric oxide synthases (2007), Biochem. J., 401, 235-245.
[Ray 2007a] Ray, S.S.; Tejero, J.; Wang, Z.Q.; Dutta, T.; Bhattacharjee, A.; Regulski, M.; Tully, T.; Ghosh, S.; Stuehr, D.J. Oxygenase domain of Drosophila melanogaster nitric oxide synthase: unique kinetic parameters enable a more efficient NO release (2007), Biochemistry, 46, 11857-11864.
[Ray 2007b] Ray, S.S.; Sengupta, R.; Tiso, M.; Haque, M.M.; Sahoo, R.; Konas, D.W.; Aulak, K.; Regulski, M.; Tully, T.; Stuehr, D.J.; Ghosh, S. Reductase domain of Drosophila melanogaster nitric-oxide synthase: redox transformations, regulation, and similarity to mammalian homologues (2007), Biochemistry, 46, 11865-11873.
[Tiso 2007] Tiso, M.; Tejero, J.; Panda, K.; Aulak, K.S.; Stuehr, D.J. Versatile regulation of neuronal nitric oxide synthase by specific regions of its C-terminal tail (2007), Biochemistry, 46, 14418-14428.
[Tirapelli 2008] Tirapelli, C.R.; Fukada, S.Y.; Yogi, A.; Chignalia, A.Z.; Tostes, R.C.; Bonaventura, D.; Lanchote, V.L.; Cunha, F.Q.; de Oliveira, A.M. Gender-specific vascular effects elicited by chronic ethanol consumption in rats: a role for inducible nitric oxide synthase (2008), Br. J. Pharmacol., 153, 468-479.
[Settembrini 2007] Settembrini, B.P.; Coronel, M.F.; Nowicki, S.; Nighorn, A.J.; Villar, M.J. Distribution and characterization of nitric oxide synthase in the nervous system of Triatoma infestans (Insecta: Heteroptera) (2007), Cell Tissue Res., 328, 421-430.
[Langnaese 2007] Langnaese, K.; Richter, K.; Smalla, K.H.; Krauss, M.; Thomas, U.; Wolf, G.; Laube, G. Splice-isoform specific immunolocalization of neuronal nitric oxide synthase in mouse and rat brain reveals that the PDZ-complex-building nNOSalpha beta-finger is largely exposed to antibodies (2007), Dev. Neurobiol., 67, 422-437.
[Li 2007] Li, D.; Kabir, M.; Stuehr, D.J.; Rousseau, D.L.; Yeh, S.R. Substrate- and isoform-specific dioxygen complexes of nitric oxide synthase (2007), J. Am. Chem. Soc., 129, 6943-6951.
[Wang 2007a] Wang, W.S.; Hung, S.W.; Lin, Y.H.; Tu, C.Y.; Wong, M.L.; Chiou, S.H.; Shieh, M.T. Purification and localization of nitric oxide synthases from hybrid tilapia (Nile tilapia x Mozambique tilapia) (2007), J. Aquat. Anim. Health, 19, 168-178.
[Marechal 2007] Marechal, A.; Mattioli, T.A.; Stuehr, D.J.; Santolini, J. Activation of peroxynitrite by inducible nitric-oxide synthase: a direct source of nitrative stress (2007), J. Biol. Chem., 282, 14101-14112.
[Chartier 2007b] Chartier, F.J.; Couture, M. Substrate-specific interactions with the heme-bound oxygen molecule of nitric-oxide synthase (2007), J. Biol. Chem., 282, 20877-20886.
[Wang 2007b] Wang, Z.; Lawson, R.J.; Buddha, M.R.; Wei, C.; Crane, B.R.; Munro, A.W.; Stuehr, D.J. Bacterial flavodoxins support nitric oxide production by Bacillus subtilis nitric-oxide synthase (2007), J. Biol. Chem., 282, 2196-2202.
[Gao 2007] Gao, Y.T.; Roman, L.J.; Martasek, P.; Panda, S.P.; Ishimura, Y.; Masters, B.S. Oxygen metabolism by endothelial nitric-oxide synthase (2007), J. Biol. Chem., 282, 28557-28565.
[Wei 2008] Wei, C.C.; Wang, Z.Q.; Tejero, J.; Yang, Y.P.; Hemann, C.; Hille, R.; Stuehr, D.J. Catalytic reduction of a tetrahydrobiopterin radical within nitric-oxide synthase (2008), J. Biol. Chem., 283, 11734-11742.
[Gusarov 2008] Gusarov, I.; Starodubtseva, M.; Wang, Z.Q.; McQuade, L.; Lippard, S.J.; Stuehr, D.J.; Nudler, E. Bacterial nitric-oxide synthases operate without a dedicated redox partner (2008), J. Biol. Chem., 283, 13140-13147.
[Huang 2008] Huang, D.; Cai, D.T.; Chua, R.Y.; Kemeny, D.M.; Wong, S.H. Nitric-oxide synthase 2 interacts with CD74 and inhibits its cleavage by caspase during dendritic cell development (2008), J. Biol. Chem., 283, 1713-1722.
[Ilagan 2008] Ilagan, R.P.; Tiso, M.; Konas, D.W.; Hemann, C.; Durra, D.; Hille, R.; Stuehr, D.J. Differences in a conformational equilibrium distinguish catalysis by the endothelial and neuronal nitric-oxide synthase flavoproteins (2008), J. Biol. Chem., 283, 19603-19615.
[Carrier 2007] Carrier, E.; Brochu, I.; de Brum-Fernandes, A.J.; DOrleans-Juste, P. The inducible nitric-oxide synthase modulates endothelin-1-dependent release of prostacyclin and inhibition of platelet aggregation ex vivo in the mouse (2007), J. Pharmacol. Exp. Ther., 323, 972-978.
[Widdison 2007] Widdison, S.; Ashley, G.R.; Howard, C.J.; Coffey, T.J. Characterisation of bovine inducible nitric oxide synthase (2007), Vet. Immunol. Immunopathol., 117, 302-309.
[Moreno 2008] Moreno, J.A.; Sullivan, K.A.; Carbone, D.L.; Hanneman, W.H.; Tjalkens, R.B. Manganese potentiates nuclear factor-kappaB-dependent expression of nitric oxide synthase 2 in astrocytes by activating soluble guanylate cyclase and extracellular responsive kinase signaling pathways (2008), J. Neurosci. Res., 86, 2028-2038.
[Oktem 2009] Oktem, G.; Altay, B.; Turna, B.; Aktug, H.; Yavasoglu, A.; Yilmaz, O.; Semerci, B. Determination of nitric oxide synthase activity and apoptosis of germ cells in different obstruction models (2009), Acta Histochem., 111, 119-126.
[Brindicci 2009] Brindicci, C.; Kharitonov, S.A.; Ito, M.; Elliott, M.W.; Hogg, J.C.; Barnes, P.J.; Ito, K. Nitric oxide synthase isoenzyme expression and activity in peripheral lungs of COPD patients (2009), Am. J. Respir. Crit. Care Med., 181, 21-30.
[Kim 2008] Kim, J.; Park, H.; Myung-Hyun, J.; Han, S.H.; Chung, H.; Lee, J.S.; Park, J.S.; Yoon, M.Y. The effects of anthrax lethal factor on the macrophage proteome: potential activity on nitric oxide synthases (2008), Arch. Biochem. Biophys., 472, 58-64.
[Mikula 2009] Mikula, I.; Durocher, S.; Martasek, P.; Mutus, B.; Slama-Schwok, A. Isoform-specific differences in the nitrite reductase activity of nitric oxide synthases under hypoxia (2009), Biochem. J., 418, 673-682.
[Tran 2008] Tran, Q.K.; Leonard, J.; Black, D.J.; Persechini, A. Phosphorylation within an autoinhibitory domain in endothelial nitric oxide synthase reduces the Ca2+ concentrations required for calmodulin to bind and activate the enzyme (2008), Biochemistry, 47, 7557-7566.
[Lee 2008] Lee, Y.Z.; Yang, C.W.; Kang, I.J.; Wu, S.H.; Chao, Y.S.; Chern, J.H.; Lee, S.J. Analogues of 2-phenyl-ethenesulfonic acid phenyl ester have dual functions of inhibiting expression of inducible nitric oxide synthase and activating peroxisome proliferator-activated receptor gamma (2008), Bioorg. Med. Chem. Lett., 18, 5676-5679.
[Heesch 2009] Heesch, C.M.; Zheng, H.; Foley, C.M.; Mueller, P.J.; Hasser, E.M.; Patel, K.P. Nitric oxide synthase activity and expression are decreased in the paraventricular nucleus of pregnant rats (2009), Brain Res., 1251, 140-150.
[Sullivan 2008] Sullivan, J.; Smart, E.; Pollock, D.; Pollock, J. Influence of salt on subcellular localization of nitric oxide synthase activity and expression in the renal inner medulla (2008), Clin. Exp. Pharmacol. Physiol., 35, 120-125.
[Lenasi 2008] Lenasi, H.; Strucl, M. The effect of nitric oxide synthase and cyclooxygenase inhibition on cutaneous microvascular reactivity (2008), Eur. J. Appl. Physiol., 103, 719-726.
[Schmidt 2008] Schmidt, A.; Bilgasem, S.; Lorkowski, S.; Vischer, P.; Voelker, W.; Breithardt, G.; Siegel, G.; Buddecke, E. Exogenous nitric oxide regulates activity and synthesis of vascular endothelial nitric oxide synthase (2008), Eur. J. Clin. Invest., 38, 476-485.
[Lu 2008] Lu, L.; Shimizu, T.; Nakamura, K.; Yokotani, K. Brain neuronal/inducible nitric oxide synthases and cyclooxygenase-1 are involved in the bombesin-induced activation of central adrenomedullary outflow in rats (2008), Eur. J. Pharmacol., 590, 177-184.
[Minardi 2008] Minardi, D.; Ghiselli, R.; Lucarini, G.; Mocchegiani, F.; Filosa, A.; Zizzi, A.; Simonetti, O.; Orlando, F.; Pelliccioni, G.; Parri, G.; Saba, V.; Lo Muzio, L.; Biagini, G.; Montironi, R.; Muzzonigro, G. Activity and expression of nitric oxide synthase in rat bladder after sacral neuromodulation (2008), Int. J. Immunopathol. Pharmacol., 21, 129-135.
[de Visser 2008] de Visser, S.P.; Tan, L.S. Is the bound substrate in nitric oxide synthase protonated or neutral and what is the active oxidant that performs substrate hydroxylation? (2008), J. Am. Chem. Soc., 130, 12961-12974.
[Sabat 2009] Sabat, J.; Stuehr, D.J.; Yeh, S.R.; Rousseau, D.L. Characterization of the proximal ligand in the P420 form of inducible nitric oxide synthase (2009), J. Am. Chem. Soc., 131, 12186-12192.
[Li 2008] Li, H.; Das, A.; Sibhatu, H.; Jamal, J.; Sligar, S.G.; Poulos, T.L. Exploring the electron transfer properties of neuronal nitric-oxide synthase by reversal of the FMN redox potential (2008), J. Biol. Chem., 283, 34762-34772.
[Tran 2009] Tran, Q.K.; Leonard, J.; Black, D.J.; Nadeau, O.W.; Boulatnikov, I.G.; Persechini, A. Effects of combined phosphorylation at Ser-617 and Ser-1179 in endothelial nitric-oxide synthase on EC50(Ca2+) values for calmodulin binding and enzyme activation (2009), J. Biol. Chem., 284, 11892-11899.
[Wang 2009] Wang, X.; Zhao, Q.; Matta, R.; Meng, X.; Liu, X.; Liu, C.G.; Nelin, L.D.; Liu, Y. Inducible nitric-oxide synthase expression is regulated by mitogen-activated protein kinase phosphatase-1 (2009), J. Biol. Chem., 284, 27123-27134.
[Nishida 2008] Nishida, C.R.; Ortiz de Montellano, P.R. Reductive heme-dependent activation of the n-oxide prodrug AQ4N by nitric oxide synthase (2008), J. Med. Chem., 51, 5118-5120.
[Igarashi 2009] Igarashi, J.; Li, H.; Jamal, J.; Ji, H.; Fang, J.; Lawton, G.R.; Silverman, R.B.; Poulos, T.L. Crystal structures of constitutive nitric oxide synthases in complex with de novo designed inhibitors (2009), J. Med. Chem., 52, 2060-2066.
[Cantoni 2008] Cantoni, O.; Palomba, L.; Persichini, T.; Mariotto, S.; Suzuki, H.; Colasanti, M. Pivotal role of arachidonic acid in the regulation of neuronal nitric oxide synthase activity and inducible nitric oxide synthase expression in activated astrocytes (2008), Methods Enzymol., 440, 243-252.
[Ghafourifar 2008] Ghafourifar, P.; Parihar, M.S.; Nazarewicz, R.; Zenebe, W.J.; Parihar, A. Detection assays for determination of mitochondrial nitric oxide synthase activity; advantages and limitations (2008), Methods Enzymol., 440, 317-334.
[Aquilano 2008] Aquilano, K.; Baldelli, S.; Rotilio, G.; Ciriolo, M.R. Role of nitric oxide synthases in Parkinsons disease: a review on the antioxidant and anti-inflammatory activity of polyphenols (2008), Neurochem. Res., 33, 2416-2426.
[Serfozo 2008] Serfozo, Z.; Kiss, P.; Kukor, Z.; Lontay, B.; Palatka, K.; Varga, V.; Erdodi, F.; Elekes, K. Thyroid hormones affect the level and activity of nitric oxide synthase in rat cerebral cortex during postnatal development (2008), Neurochem. Res., 33, 569-578.
[Rosa 2008] Rosa, S.C.; Judas, F.; Lopes, M.C.; Mendes, A.F. Nitric oxide synthase isoforms and NF-kappaB activity in normal and osteoarthritic human chondrocytes: regulation by inducible nitric oxide (2008), Nitric Oxide, 19, 276-283.
[Ibiza 2008] Ibiza, S.; Perez-Rodriguez, A.; Ortega, A.; Martinez-Ruiz, A.; Barreiro, O.; Garcia-Dominguez, C.A.; Victor, V.M.; Esplugues, J.V.; Rojas, J.M.; Sanchez-Madrid, F.; Serrador, J.M. Endothelial nitric oxide synthase regulates N-Ras activation on the Golgi complex of antigen-stimulated T cells (2008), Proc. Natl. Acad. Sci. USA, 105, 10507-10512.
[Jin 2009] Jin, B.Y.; Sartoretto, J.L.; Gladyshev, V.N.; Michel, T. Endothelial nitric oxide synthase negatively regulates hydrogen peroxide-stimulated AMP-activated protein kinase in endothelial cells (2009), Proc. Natl. Acad. Sci. USA, 106, 17343-17348.
[Dooley 2008] Dooley, A.; Low, S.Y.; Holmes, A.; Kidane, A.G.; Abraham, D.J.; Black, C.M.; Bruckdorfer, K.R. Nitric oxide synthase expression and activity in the tight-skin mouse model of fibrosis (2008), Rheumatology, 47, 272-280.
[Wu 2009] Wu, G.; Bazer, F.W.; Davis, T.A.; Kim, S.W.; Li, P.; Marc Rhoads, J.; Carey Satterfield, M.; Smith, S.B.; Spencer, T.E.; Yin, Y. Arginine metabolism and nutrition in growth, health and disease (2009), Amino Acids, 37, 153-168.
[Novaretti 2010] Novaretti, N.; Padovan-Neto, F.E.; Tumas, V.; da-Silva, C.A.; Del Bel, E.A. Lack of tolerance for the anti-dyskinetic effects of 7-nitroindazole, a neuronal nitric oxide synthase inhibitor, in rats (2010), Braz. J. Med. Biol. Res., 43, 1047-1053.
[Vaughan 2010] Vaughan, D.; Speed, J.; Medve, R.; Andrews, J.S. Safety and pharmacokinetics of NXN-188 after single and multiple doses in five phase I, randomized, double-blind, parallel studies in healthy adult volunteers (2010), Clin. Ther., 32, 146-160.
[Li 2012b] Li, W.; Fan, W.; Chen, L.; Elmore, B.O.; Piazza, M.; Guillemette, J.G.; Feng, C. Role of an isoform-specific serine residue in FMN-heme electron transfer in inducible nitric oxide synthase (2012), J. Biol. Inorg. Chem., 17, 675-685.
[Cioni 2012] Cioni, C.; Di Patti, M.C.; Venturini, G.; Modica, M.V.; Scarpa, F.; Oliverio, M.; Toni, M. Cellular, biochemical, and molecular characterization of nitric oxide synthase expressed in the nervous system of the prosobranch Stramonita haemastoma (Gastropoda, Neogastropoda) (2012), J. Comp. Neurol., 520, 364-383.
[Nacsa 2015] Nacsa, K.; Elekes, K.; Serfozo, Z. Ultrastructural localization of NADPH diaphorase and nitric oxide synthase in the neuropils of the snail CNS (2015), Micron, 75, 58-66 .
[Coburn 2015] Coburn, C.G.; Watson-Siriboe, A.; Hou, B.; Cheetham, C.; Gillard, E.R.; Lin, L.; Leon-Olea, M.; Sanchez-Islas, E.; Mucio-Ramirez, S.; Curras-Collazo, M.C. Permanently compromised NADPH-diaphorase activity within the osmotically activated supraoptic nucleus after in utero but not adult exposure to Aroclor 1254 (2015), Neurotoxicology, 47, 37-46 .
[Li 2016] Li, M.; Wang, J.; Song, S.; Li, C. Molecular characterization of a novel nitric oxide synthase gene from Portunus trituberculatus and the roles of NO/O2(-)- generating and antioxidant systems in host immune responses to Hematodinium (2016), Fish Shellfish Immunol., 52, 263-277 .
[Sobolewska-Stawiarz 2014] Sobolewska-Stawiarz, A.; Leferink, N.G.; Fisher, K.; Heyes, D.J.; Hay, S.; Rigby, S.E.; Scrutton, N.S. Energy landscapes and catalysis in nitric-oxide synthase (2014), J. Biol. Chem., 289, 11725-11738 .
[Yokom 2014] Yokom, A.L.; Morishima, Y.; Lau, M.; Su, M.; Glukhova, A.; Osawa, Y.; Southworth, D.R. Architecture of the nitric-oxide synthase holoenzyme reveals large conformational changes and a calmodulin-driven release of the FMN domain (2014), J. Biol. Chem., 289, 16855-16865 .
[Holden 2014] Holden, J.K.; Lim, N.; Poulos, T.L. Identification of redox partners and development of a novel chimeric bacterial nitric oxide synthase for structure activity analyses (2014), J. Biol. Chem., 289, 29437-29445 .
[Rouaud 2014] Rouaud, F.; Romero-Perez, M.; Wang, H.; Lobnysheva, I.; Ramassamy, B.; Henry, E.; Tauc, P.; Giacchero, D.; Boucher, J.L.; Deprez, E.; Rocchi, S.; Slama-Schwok, A. Regulation of NADPH-dependent nitric oxide and reactive oxygen species signalling in endothelial and melanoma cells by a photoactive NADPH analogue (2014), Oncotarget, 5, 10650-10664 .
[Chen 2017] Chen, Y.; Jiang, B.; Zhuang, Y.; Peng, H.; Chen, W. Differential effects of heat shock protein 90 and serine 1179 phosphorylation on endothelial nitric oxide synthase activity and on its cofactors (2017), PLoS ONE, 12, e0179978 .
[Yan 2020] Yan, J.; Shang, F.F.; He, A.; Hu, S.; Luo, S.; Xia, Y. N-Glycosylation at Asn695 might suppress inducible nitric oxide synthase activity by disturbing electron transfer (2020), Acta Biochim. Biophys. Sin., 52, 1360-1372 .
[Hristov 2019] Hristov, M.; Landzhov, B.; Yakimova, K. Increased NADPH-diaphorase reactivity in the hypothalamic paraventricular nucleus and tanycytes following systemic administration of leptin in rats (2019), Acta Histochem., 121, 690-694 .
[Chennoufi 2019] Chennoufi, R.; Cabrie, A.; Nguyen, N.H.; Bogliotti, N.; Simon, F.; Cinquin, B.; Tauc, P.; Boucher, J.L.; Slama-Schwok, A.; Xie, J.; Deprez, E. Light-induced formation of NO in endothelial cells by photoactivatable NADPH analogues targeting nitric-oxide synthase (2019), Biochim. Biophys. Acta, 1863, 1127-1137 .
[Di Natale 2022] Di Natale, M.R.; Hunne, B.; Liew, J.J.M.; Fothergill, L.J.; Stebbing, M.J.; Furness, J.B. Morphologies, dimensions and targets of gastric nitric oxide synthase neurons (2022), Cell Tissue Res., 388, 19-32 .
[Yan 2021] Yan, T.; Kong, Y.; Fan, W.; Kang, J.; Chen, H.; He, H.; Huang, F. Expression of nitric oxide synthases in rat odontoblasts and the role of nitric oxide in odontoblastic differentiation of rat dental papilla cells (2021), Dev. Growth Differ., 63, 354-371 .
[Freire 2020] Freire, M.A.M.; Lima, R.R.; Nascimento, P.C.; Gomes-Leal, W.; Pereira, A. Effects of methylmercury on the pattern of NADPH diaphorase expression and astrocytic activation in the rat (2020), Ecotoxicol. Environ. Saf., 201, 110799 .
[Marquet 2020] Marquet, N.; Canario, A.; Power, D. Localization and distribution of nitric oxide synthase and other neuronal markers in the podia of Holothuria arguinensis (2020), Invertebr. Biol., 139, e12298 .
[Guerby 2021] Guerby, P.; Tasta, O.; Swiader, A.; Pont, F.; Bujold, E.; Parant, O.; Vayssiere, C.; Salvayre, R.; Negre-Salvayre, A. Role of oxidative stress in the dysfunction of the placental endothelial nitric oxide synthase in preeclampsia (2021), Redox Biol., 40, 101861 .
[Seckler 2020] Seckler, J.M.; Shen, J.; Lewis, T.H.J.; Abdulameer, M.A.; Zaman, K.; Palmer, L.A.; Bates, J.N.; Jenkins, M.W.; Lewis, S.J. NADPH diaphorase detects S-nitrosylated proteins in aldehyde-treated biological tissues (2020), Sci. Rep., 10, 21088 .